Organism: Homo sapiens

Regulation collected from pathway and interaction resources:
- NTN1 (Netrin-1) activates [this gene product] [CellChatDB, CellPhoneDB, CellTalkDB, Cellinker, EMBRACE, Fantom5, Ramilowski2015, STRING, Wang, connectomeDB2020, iTALK; PMID 23599441, 22685302, 9126742, 26840727]
- DAPK1 (Death-associated protein kinase 1) acts on [this gene product] [BioGRID, HPRD, Lit-BM-17, PhosphoPoint; PMID 15729359, 21172653]
- FLRT1 (Leucine-rich repeat transmembrane protein FLRT1) acts on [this gene product] [CellChatDB, Cellinker; PMID 27091502, 32589946]
- FLRT2 (Leucine-rich repeat transmembrane protein FLRT2) acts on [this gene product] [CellChatDB, Cellinker; PMID 27091502, 32589946]
- FLRT3 (Leucine-rich repeat transmembrane protein FLRT3) acts on [this gene product] [CellChatDB, Cellinker; PMID 27091502, 32589946]
- GLG1 (Golgi apparatus protein 1) acts on [this gene product] [Cellinker; PMID 32589946]
- GNAI2 (Guanine nucleotide-binding protein G(i) subunit alpha-2) acts on [this gene product] [CellTalkDB, EMBRACE, Fantom5, STRING, iTALK; PMID 32196115]
- NOTCH4 (Neurogenic locus notch homolog protein 4) acts on [this gene product] [Cellinker; PMID 32589946]
- NTN4 (Netrin-4) acts on [this gene product] [CellChatDB, CellPhoneDB; PMID 31914695]
- Signalling regulators without a cited paper, each acts on [this gene product]: STK4 [PhosphoSite]
- AR (Androgen receptor) regulates transcription of [this gene product] [HTRIdb; PMID 20610535]
- Phosphorylation at Thr428 by STK4 [PhosphoSite]
- Binding partners, no direction known: PPP2R1B [Lit-BM-17, SPIKE; PMID 21172653]

Intercellular roles and location: adhesion, cell adhesion, cell surface, extracellular, intracellular, plasma membrane, plasma membrane transmembrane, receptor, transmembrane, transmembrane predicted

Target: UNC5B
Identifier: Q8IZJ1
Protein name: Netrin receptor UNC5B